UDP-N-acetyl-alpha-D-galactosamine(2-) (Homo sapiens): relations recorded in HumanCyc
The pairs below are inferred automatically from reactions and complexes. Any citations are for those, not for the pair itself.

UDP-N-acetyl-alpha-D-galactosamine(2-) is used to produce N-acetyl-alpha-D-galactosaminyl-(1->3)-[alpha-L-fucosyl-(1->2)]-beta-D-galactose derivative; N-acetyl-beta-D-galactosaminyl-(1->4)-N-acetyl-beta-D-glucosaminyl-[protein].
UDP-N-acetyl-alpha-D-galactosamine(2-) reacts with N-acetyl-beta-D-glucosaminide; alpha-L-fucosyl-(1->2)-beta-D-galactosyl group.